iCN718: Glutathione metabolism
Organism: Acinetobacter baumannii AYE
5 reactions and 8 genes.

1. Alanyl aminopeptidase (cys-gly) (AMPTASECG), EC 3.4.11.2, 3.4.13.18, 3.4.11.23, 3.4.11.1, 3.4.13.-
   Cys Gly C5H10N2O3S + H2O → L-Cysteine + Glycine  (cytosol)
   Genes: ABAYE_RS17615 or ABAYE_RS07730 or ABAYE_RS06480

2. Gamma-glutamylcysteine synthetase (GLUCYS), EC 6.3.2.2
   ATP C10H12N5O13P3 + L-Cysteine + L-Glutamate ⇌ ADP C10H12N5O10P2 + Gamma-L-Glutamyl-L-cysteine + H+ + Phosphate  (cytosol)
   Genes: ABAYE_RS01115

3. Glutathione synthetase (GTHS), EC 6.3.2.3
   ATP C10H12N5O13P3 + Gamma-L-Glutamyl-L-cysteine + Glycine ⇌ ADP C10H12N5O10P2 + Reduced glutathione + H+ + Phosphate  (cytosol)
   Genes: ABAYE_RS01270

4. Glutathione hydralase (periplasmic) (GTHRDH_syn), EC 3.4.19.13
   Reduced glutathione + H2O → Cys Gly C5H10N2O3S + L-Glutamate  (cytosol)
   Genes: ABAYE_RS14460

5. Glutathione peridoxase (GTHPi), EC 1.11.1.9
   2 Reduced glutathione + Hydrogen peroxide ⇌ Oxidized glutathione + 2 H2O  (cytosol)
   Genes: ABAYE_RS11095 or ABAYE_RS18440